3,4-Dihydroxy-3,4-dihydro-9-fluorenone (cpd04857) in ModelSEED biochemistry

formula C13H10O3, charge 0, mass 214.0; SMILES O=C1C2=C(c3ccccc31)C(O)C(O)C=C2; InChIKey NAUFEDHPWOGKDO-UHFFFAOYSA-N

KEGG C07722; MetaCyc 3-4DH3-4DH9FLUORENONE

Formed in:
- 2 NADH + O2 + 9-Fluorenone => 2 NAD + 3,4-Dihydroxy-3,4-dihydro-9-fluorenone (rxn03735, EC 1.14.12.-)
- 2 NADPH + O2 + 9-Fluorenone => 2 NADP + 3,4-Dihydroxy-3,4-dihydro-9-fluorenone (rxn03736, EC 1.14.12.-)
Consumed in:
- 3,4-Dihydroxy-3,4-dihydro-9-fluorenone => H2O + 4-Hydroxy-9-fluorenone (rxn03832)